Reaction: NADH (MNXM10) + (R)-(+)-citronellal (MNXM5387) = (1R,2R,4S)-isodihydrocarveol (MNXM4903) + NAD(+) (MNXM8)
Not balanced or not checked.
Compounds:
- NADH (MNXM10; chebi:57945), C21H27N7O14P2, charge -2, SMILES NC(=O)C1=CN([C@@H]2O[C@H](COP(=O)([O-])OP(=O)([O-])OC[C@H]3O[C@@H](N4C=NC5=C4N=CN=C5N)[C@H](O)[C@@H]3O)[C@@H](O)[C@H]2O)C=CC1
- (R)-(+)-citronellal (MNXM5387; chebi:299), C10H18O, charge 0, SMILES CC(C)=CCC[C@@H](C)CC=O
- (1R,2R,4S)-isodihydrocarveol (MNXM4903; chebi:150), C10H18O, charge 0, SMILES C=C(C)[C@H]1CC[C@@H](C)[C@H](O)C1
- NAD(+) (MNXM8; chebi:57540), C21H26N7O14P2, charge -1, SMILES NC(=O)C1=CC=C[N+]([C@@H]2O[C@H](COP(=O)([O-])OP(=O)([O-])OC[C@H]3O[C@@H](N4C=NC5=C4N=CN=C5N)[C@H](O)[C@@H]3O)[C@@H](O)[C@H]2O)=C1

The same reaction in each source database:
- ModelSEED: NAD + H+ + (1R,2R,4S)-Iso-dihydrocarveol = NADH + (R)-(+)-Citronellal

Names: alcohol dehydrogenase [NAD(P)+]; ALCOHOL-DEHYDROGENASE-NADP+-RXN.c.metaexp.CPD-10032_CPD-12885_NAD_NADH; alcohol dehydrogenase [NAD(P)]; alcohol:NAD(P)+ oxidoreductase; aldehyde reductase (NADPH/NADH); retinal reductase; alcohol dehydrogenase [NAD(P)(+)]
EC numbers: 1.1.1.71 (alcohol dehydrogenase [NAD(P)(+)])
Source identifiers: ModelSEED rxn35805
MetaNetX MNXR181141
